OptFlux repository model iCyj826: Glycine, serine and threonine metabolism
Organism: an organism that the file does not name
15 reactions and 18 genes.
The model file names no subsystems; reactions are grouped by the subsystem or pathway that their identifiers have in BiGG, VMH, KEGG or MetaCyc, so a group may be only a fragment of its pathway.

reaction | equation | compartment | EC | gene rule | PMID
rxn00337: ATP:L-aspartate 4-phosphotransferase | L-Aspartate + ATP <-> ADP + 4-Phospho-L-aspartate | cytosol | 2.7.2.4 | Cyan7822_2287 | -
rxn01643: L-Aspartate-4-semialdehyde:NADP+ oxidoreductase (phosphorylating) | Phosphate + NADP + L-Aspartate4-semialdehyde <-> H+ + 4-Phospho-L-aspartate + NADPH | cytosol | 1.2.1.11 | Cyan7822_1774 | -
rxn01101: 3-Phospho-D-glycerate:NAD+ 2-oxidoreductase | NAD + 3-Phosphoglycerate <-> NADH + H+ + 3-Phosphonooxypyruvate | cytosol | 1.1.1.95 | Cyan7822_2869 | -
rxn01300: ATP:L-homoserine O-phosphotransferase | ATP + L-Homoserine -> H+ + ADP + O-Phospho-L-homoserine | cytosol | 2.7.1.39 | Cyan7822_1371 | -
rxn01069: O-Phospho-L-homoserine phospho-lyase (adding water) | H2O + O-Phospho-L-homoserine -> H+ + Phosphate + L-Threonine | cytosol | 4.2.3.1 | (Cyan7822_3332) or (Cyan7822_1715) | -
rxn01302: L-Homoserine:NADP+ oxidoreductase | NADP + L-Homoserine <-> H+ + L-Aspartate4-semialdehyde + NADPH | cytosol | 1.1.1.3 | Cyan7822_1985 | -
rxn01011: D-Glycerate:NADP+ 2-oxidoreductase | NAD + Glycerate <-> NADH + H+ + Hydroxypyruvate | cytosol | 1.1.1.29 | Cyan7822_2477 | -
rxn12191 | NADP + Choline <-> H+ + NADPH + Betaine aldehyde | cytosol | 1.1.1.1 | (Cyan7822_1604) and (Cyan7822_3475) | -
rxn00433: Sarcosine:oxygen oxidoreductase (demethylating) | H2O + O2 + Sarcosine -> H2O2 + Glycine + Formaldehyde | cytosol | 1.5.3.1 | Cyan7822_3859 | -
rxn00692: 5,10-Methylenetetrahydrofolate:glycine hydroxymethyltransferase | H2O + 5-10-Methylenetetrahydrofolate + Glycine <-> Tetrahydrofolate + L-Serine | cytosol | 2.1.2.1 | Cyan7822_1465 | -
rxn00422: L-Serine:pyruvate aminotransferase | Pyruvate + L-Serine -> L-Alanine + Hydroxypyruvate | cytosol | 2.6.1.51 | Cyan7822_4974 | -
rxn00424: L-Serine:glyoxylate aminotransferase | L-Serine + Glyoxalate -> Glycine + Hydroxypyruvate | cytosol | 2.6.1.45 | Cyan7822_1289 | -
rxn00274: Succinyl-CoA:glycine C-succinyl-transferase(decarboxylating) | Acetyl-CoA + Glycine <-> CoA + L-2-Amino-acetoacetate | cytosol | 2.3.1.29 | Cyan7822_0422 or Cyan7822_5538 | -
rxn01068: L-Threonine:NAD+ oxidoreductase | NADH + H+ + L-2-Amino-acetoacetate -> NAD + L-Threonine | cytosol | 1.1.1.103 | Cyan7822_4382 | -
rxn00269: Aminoacetic acid:oxygen oxidoreductase (deaminating) | H2O + O2 + Glycine -> NH3 + H2O2 + Glyoxalate | cytosol | 1.4.3.19 | Cyan7822_5206 | -